RHEA:46040: deoxynucleoside kinase

Enzyme classification: EC 2.7.1.145, deoxynucleoside kinase; EC 2.7.1.74, deoxycytidine kinase
Equation: 2'-deoxycytidine + ATP = dCMP + ADP + H(+)
Left side:
- 2'-deoxycytidine: CHEBI:15698; formula C9H13N3O4, charge 0; SMILES Nc1ccn([C@H]2C[C@H](O)[C@@H](CO)O2)c(=O)n1
- ATP [ATP(4−)]: CHEBI:30616; formula C10H12N5O13P3, charge -4; SMILES Nc1ncnc2c1ncn2[C@@H]1O[C@H](COP(=O)([O-])OP(=O)([O-])OP(=O)([O-])[O-])[C@@H](O)[C@H]1O
Right side:
- dCMP [2'-deoxycytosine 5'-monophosphate(2−)]: CHEBI:57566; formula C9H12N3O7P, charge -2; SMILES Nc1ccn([C@H]2C[C@H](O)[C@@H](COP(=O)([O-])[O-])O2)c(=O)n1
- ADP [ADP(3−)]: CHEBI:456216; formula C10H12N5O10P2, charge -3; SMILES Nc1ncnc2c1ncn2[C@@H]1O[C@H](COP(=O)([O-])OP(=O)([O-])[O-])[C@@H](O)[C@H]1O
- H(+) [hydron]: CHEBI:15378; formula H, charge 1; SMILES [H+]
Reaction SMILES (left to right): NC1=NC(=O)N([C@H]2C[C@H](O)[C@@H](CO)O2)C=C1.NC1=NC=NC2=C1N=CN2[C@@H]1O[C@H](COP(=O)([O-])OP(=O)([O-])OP(=O)([O-])[O-])[C@@H](O)[C@H]1O>>NC1=NC(=O)N([C@H]2C[C@H](O)[C@@H](COP(=O)([O-])[O-])O2)C=C1.NC1=NC=NC2=C1N=CN2[C@@H]1O[C@H](COP(=O)([O-])OP(=O)([O-])[O-])[C@@H](O)[C@H]1O.[H+]
Status: approved, chemically balanced.
Gene Ontology function: GO:0004137 deoxycytidine kinase activity
Cross-references: KEGG R01666; MetaCyc RXN-14093
Specific form of: a 2'-deoxyribonucleoside + ATP = a 2'-deoxyribonucleoside 5'-phosphate + ADP + H(+) (RHEA:12140); 2'-deoxycytidine + a ribonucleoside 5'-triphosphate = dCMP + a ribonucleoside 5'-diphosphate + H(+) (RHEA:20061)

Enzymes curated in Swiss-Prot (3 proteins, 3 organisms):
- Homo sapiens (Human): TK2, Thymidine kinase 2, mitochondrial (O00142; physiological direction left-to-right; experimental; PMID:11687801, PMID:9989599)
- Mus musculus (Mouse): Tk2, Thymidine kinase 2, mitochondrial (Q9R088; physiological direction left-to-right; experimental; PMID:11023833)
- Macaca fascicularis (Crab-eating macaque) (Cynomolgus monkey): TK2, Thymidine kinase 2, mitochondrial (Q9N0C5; physiological direction left-to-right; by similarity)

Literature: PMID:20614893, PMID:19159229, PMID:18377927, PMID:16401075
